Probable tRNA pseudouridine synthase 2 (gene TRUB2, UniProt O95900, HMDBP09203, locus 9q34.11)

Organism: Homo sapiens
Type: enzyme
EC: 5.4.99.-, 5.4.99.25
Location: Cytoplasmic
General function: Involved in RNA processing
Specific function: May be responsible for synthesis of pseudouridine from uracil in transfer RNAs
Domains: TruB_N (PF01509)

Associated metabolites
Pseudouridine

Gene Ontology
Function: isomerase activity; nucleic acid binding; catalytic activity; intramolecular transferase activity; rna binding; pseudouridine synthase activity; binding
Process: metabolic process; pseudouridine synthesis; rna modification; rna processing; rna metabolic process; cellular macromolecule metabolic process; macromolecule metabolic process

References
PMID 14702039, PMID 15489334, PMID 15164053, PMID 12736709